# Acidosis, Lactic
Organism: Homo sapiens
Source: DisGeNet, disease

Members (4):
- DNM1L, PDHA1, PLAT, RRM2B